Type: protein
Organism: Homo sapiens

Curated causal relations that act on it:
CDK2 (Cyclin-dependent kinase 2) down-regulates the activity of [this protein] by phosphorylation at Ser49 (QIQECFLsPFRKPLS).
  Evidence (PMID 29295984; in vitro): Effect of CDK2 phosphorylation on the RAD54 activities. We find that the RAD54 N-terminal domain (NTD) is responsible for initiation of BM through two coupled, but distinct steps; specific binding to Holliday junctions and RAD54 oligomerization. Furthermore, we find that the RAD54 oligomeric state can be controlled by NTD phosphorylation at S49, a CDK2 consensus site, which inhibits RAD54 oligomerization and, consequently, BM.

Regulated entity: RAD54L
Identifier: Q92698
Protein name: DNA repair and recombination protein RAD54-like